Organism: Thermococcus gammatolerans (strain DSM 15229 / JCM 11827 / EJ3)

Sub-pathway: sn-glycerol 3-phosphate from glycerol
Step 1 of 1: Glycerol kinase, gene glpK (TGAM_1790), UniProt C5A1M3, EC 2.7.1.30
  glycerol + ATP = sn-glycerol 3-phosphate + ADP + H(+) [RHEA:21644]
  Function: Key enzyme in the regulation of glycerol uptake and metabolism. Catalyzes the phosphorylation of glycerol to yield sn-glycerol 3-phosphate.
  Evidence for the pathway: by sequence model

Pathway: glycerol degradation via glycerol kinase pathway (polyol metabolism) in Thermococcus gammatolerans (strain DSM 15229 / JCM 11827 / EJ3).
